MNXR185721: reaction in the MetaNetX namespace

Reaction: 2 H(+) + 2 Reduced-ferredoxins + O2 + 1-18:3-2-16:2-monogalactosyldiacylglycerol = 2 Oxidized-ferredoxins + 1-(9Z,12Z,15Z)-octadecatrienoyl-2-(7Z,10Z,13Z)-hexadecatrienoyl-3-O-(beta-D-galactosyl)-sn-glycerol + 2 H2O
Mass and charge balanced.

The same reaction in each source database:
- ModelSEED rxn44431: O2 + 2 H+ + 1-(9Z,12Z,15Z-octadecatrienoyl)-2-(7Z,10Z-hexadecadienoyl)-3-O-beta-D-galactosyl-sn-glycerol + 2 Reduced-ferredoxins = 2 H2O + 1-(9Z,12Z,15Z-octadecatrienoyl)-2-(7Z,10Z,13Z-hexadecatrienoyl)-3-O-beta-D-galactosyl-sn-glycerol + 2 Oxidized-ferredoxins
